# peptidylprolyl cis/trans isomerase, NIMA-interacting 1
Class: enzyme
Family: Peptidyl-prolyl cis/trans isomerases
Genes: human PIN1; mouse Pin1; rat Pin1

Ligands:
- AG-122018 (inhibitor, inhibition; pKi 7.9; human; PMID 25091930)
- AG-17724 (inhibitor, inhibition; pKi 7.1; human; PMID 25091930)
- API-32 (inhibitor, binding; pKd 6.8; human; PMID 39868498)
- API-32 (inhibitor, inhibition; pIC50 7.2; human; PMID 39868498)
- BJP-06-005-3 (inhibitor, inhibition; pKi 7.8; human; PMID 32483379)
- compound 20 [PMID: 25091930] (inhibitor, inhibition; pKi 6.7; human; PMID 25091930)
- sulfopin (inhibitor, inhibition; pKi 7.8; human; PMID 33972797)
- sulfopin (inhibitor, inhibition; pKi 6.7; human; PMID 33972797)